MNXR189096: S-adenosyl-L-methionine:tRNA uracil 5-methyltransferase

Reaction: S-adenosyl-L-homocysteine + tRNA containing ribothymidine at position 54 + H(+) = S-adenosyl-L-methionine + tRNA containing uridine at position 54
Mass and charge balanced.
Compounds:
- S-adenosyl-L-homocysteine (MNXM1102167; chebi:57856), C14H20N6O5S, charge 0, SMILES NC1=NC=NC2=C1N=CN2[C@@H]1O[C@H](CSCC[C@H]([NH3+])C(=O)[O-])[C@@H](O)[C@H]1O
- tRNA containing ribothymidine at position 54 (MNXM1104926; keggC:C03446), C20H31N2O21P3*2, charge 0, SMILES [*][C@@H]1O[C@H](COP(=O)(O)O[C@H]2[C@@H](O)[C@H](N3C=C(C)C(=O)NC3=O)O[C@@H]2COP(=O)(O)O[C@H]2[C@@H](O)[C@H]([*])O[C@@H]2COP(=O)(O)O)[C@@H](O)[C@H]1O
- H(+) (MNXM1; mnx:PROTON), H, charge 1, SMILES [H+]
- S-adenosyl-L-methionine (MNXM1363767; chebi:59789), C15H23N6O5S, charge 1, SMILES C[S+](CC[C@H]([NH3+])C(=O)[O-])C[C@H]1O[C@@H](N2C=NC3=C2N=CN=C3N)[C@H](O)[C@@H]1O
- tRNA containing uridine at position 54 (MNXM2439; keggC:C01764), C19H29N2O21P3*2, charge 0, SMILES [*][C@@H]1O[C@H](COP(=O)(O)O[C@H]2[C@@H](O)[C@H](N3C=CC(=O)NC3=O)O[C@@H]2COP(=O)(O)O[C@H]2[C@@H](O)[C@H]([*])O[C@@H]2COP(=O)(O)O)[C@@H](O)[C@H]1O
EC numbers: 2.1.1.35 (tRNA (uracil(54)-C(5))-methyltransferase)

The same reaction in each source database:
- KEGG R00594 (S-adenosyl-L-methionine:tRNA uracil 5-methyltransferase; S-adenosyl-L-methionine:tRNA (uracil-5-)-methyltransferase): S-Adenosyl-L-methionine + tRNA containing uridine at position 54 <=> S-Adenosyl-L-homocysteine + tRNA containing ribothymidine at position 54
